tumor necrosis factor receptor superfamily member 8
KEGG ortholog K05145
Symbol: TNFRSF8, CD30

[Pathways]
  Cytokine-cytokine receptor interaction (map04060)

[Functional classification]
  KEGG Orthology (KO) > Brite Hierarchies > Protein families: signaling and cellular processes > Cytokine receptors
  KEGG Orthology (KO) > Brite Hierarchies > Protein families: signaling and cellular processes > CD molecules
  Cytokine receptors > Tumor necrosis factor receptors > TNF receptor superfamily
  CD molecules > Proteins

[Genes in model organisms]
  Homo sapiens (human): TNFRSF8
  Mus musculus (house mouse): Tnfrsf8
  Rattus norvegicus (rat): Tnfrsf8

[Cross-references]
  GO: 0005031

[References]
  Durkop H et al. Molecular cloning and expression of a new member of the nerve growth factor receptor family that is characteristic for Hodgkin's disease. Cell 68:421-7 (1992) PMID:1310894
  Steinhoff M et al. Single-cell analysis of CD30+ cells in lymphomatoid papulosis demonstrates a common clonal T-cell origin. Blood 100:578-84 (2002) doi:10.1182/blood-2001-12-0199
